# Acorafloxacin hydrochloride (USAN)
KEGG drug D10544
Also called: Avarofloxacin hydrochloride

Properties
Formula: C21H23F2N3O4. HCl
Exact mass: 455.1423
Mol weight: 455.88

Efficacy
Antibacterial, Nucleic acid biosynthesis inhibitor

Targets
DNA gyrase
topoisomerase IV

Class
Antibacterial
DG01550  Quinolone
DG01549  Fluoroquinolone

Classification
Drug groups > Antibacterial > DG01550  Quinolone > DG01549  Fluoroquinolone > DG01626  Acorafloxacin
Antimicrobials > Antibacterials > Nucleic acid synthesis inhibitor > Fluoroquinolone

Comment
Fluoroquinolones
Chemical structure group: DG01626

Cross-references
CAS: 1001162-01-1
PubChem: 254741506
